Transcription factor: POU1F1 (POU class 1 homeobox 1)
Organism: Homo sapiens
Source: OmniPath curated transcription factor targets

Targets, with the resources that list them (12):
- INSM1 (INSM transcriptional repressor 1): CollecTRI, DoRothEA, TRRUST; PMID 8188699
- VDR (vitamin D receptor): CollecTRI, DoRothEA, ExTRI, TRRUST; PMID 16322098, 17456792
- REN (renin): CollecTRI, DoRothEA, ExTRI, NTNU.Curated, TRRUST; PMID 7699993, 7923608, 8420924, 8645191, 8914017, 9247737
- POU1F1 (POU class 1 homeobox 1): CollecTRI, DoRothEA, ExTRI, TRRUST; PMID 10194769, 10390158, 10652292, 10980416, 11518797, 11722845, 12673394, 12792149 and 15 more
- CGA (glycoprotein hormones, alpha polypeptide): CollecTRI, DoRothEA, GEREDB, TRRUST; PMID 11081207, 15817838
- BDKRB1 (bradykinin receptor B1): CollecTRI, DoRothEA, TRRUST; PMID 10842322
- GH1 (growth hormone 1): CollecTRI, DoRothEA, ExTRI, KEGG, KEGG-MEDICUS, NTNU.Curated, SIGNOR, TRRUST; PMID 10390158, 10525051, 10562456, 10652292, 10687855, 11073444, 11081207, 11518797 and 81 more
- TSHB (thyroid stimulating hormone subunit beta): CollecTRI, DoRothEA, ExTRI, NTNU.Curated, Pavlidis2021, SIGNOR, TRRUST; PMID 10652292, 10931853, 12385825, 12655183, 16396960, 16901973, 17244762, 18594277 and 19 more
- PRL (prolactin): CollecTRI, DoRothEA, DoRothEA-A, ExTRI, GOA, HOCOMOCO, NTNU.Curated, PAZAR, TRRUST; PMID 10194769, 10406465, 10490637, 10652292, 10801832, 10921928, 11081207, 11266513 and 82 more
- ERCC8 (ERCC excision repair 8, CSA ubiquitin ligase complex subunit): KEGG
- GH2 (growth hormone 2): CollecTRI, DoRothEA, KEGG, KEGG-MEDICUS, TRRUST; PMID 7608249
- GHR (growth hormone receptor): CollecTRI, DoRothEA, ExTRI, HOCOMOCO, TRRUST; PMID 7529501
